Organisms with evidence: Arthrobacter globiformis, Aspergillus fumigatus A1163, Arabidopsis thaliana, Hordeum vulgare, Escherichia coli str. K-12 substr. MG1655, Sinorhizobium meliloti 1021, Homo sapiens, Bacillus subtilis, Spinacia oleracea
Source: MetaCyc
The source copy stores no step order; order and directions below are inferred from shared metabolites.

Steps:
1. choline + oxygen => betaine aldehyde + hydrogen peroxide (EC 1.1.3.17)
   enzyme: choline oxidase [Arthrobacter globiformis], encoded by codA (Q7X2H8)
   enzyme: choline oxidase [Aspergillus fumigatus A1163], encoded by CHOA (B0YA55); cofactors: FAD; located in cytosol
2. betaine aldehyde + H2O <=> betaine aldehyde hydrate (spontaneous)
3. betaine aldehyde + NAD+ + H2O <=> 2 H+ + glycine betaine + NADH (EC 1.2.1.8)
   enzyme: betaine aldehyde dehydrogenase [Arabidopsis thaliana], encoded by ALDH10A9 (At3g48170); located in peroxisome
   enzyme: betaine aldehyde dehydrogenase [Hordeum vulgare], encoded by BADH (Q40024)
   enzyme: betaine aldehyde dehydrogenase [Escherichia coli], encoded by betB (b0312); activated by K+; inhibited by choline (competitive), acetaldehyde (competitive), phenylacetaldehyde (competitive), benzaldehyde (competitive), 3-methylbutanal (competitive), D-glyceraldehyde (competitive), N-dimethylethanolamine (competitive), p-chloromercuribenzoate, N-monomethylethanolamine (competitive), trimethylacetaldehyde (competitive), butyrylcholine (competitive), tetramethylammonium (competitive), Zn2+, Hg2+; located in cytosol
   enzyme: betaine aldehyde dehydrogenase [Sinorhizobium meliloti], encoded by betB (R00948)
   enzyme: betaine aldehyde dehydrogenase [Homo sapiens], encoded by ALDH7A1 (P49419)
   enzyme: betaine aldehyde dehydrogenase, gene not recorded
   enzyme: betaine aldehyde dehydrogenase [Bacillus subtilis], encoded by gbsA (BSU31060); cofactors: NADP+, NAD+; activated by K+ (allosteric), L-proline (allosteric), glycine betaine (allosteric)
   enzyme: betaine aldehyde dehydrogenase [Aspergillus fumigatus A1163], encoded by BADH (B0YA56); located in cytosol
   enzyme: betaine aldehyde dehydrogenase [Spinacia oleracea], encoded by gbsA
   follows step 1
4. reaction without a stored equation

Genes (7): codA, CHOA, ALDH10A9, BADH, betB, ALDH7A1, gbsA

The pathway described above is: choline degradation IV

Identifier: PWY-7494
Pathway class: Choline Degradation
Sub-pathways: choline degradation II
Expected taxonomic range: Fungi
